MNXR146342: Ribonucleoside triphosphate reductase GTP

Reaction: GTP + Thioredoxin = dGTP + thioredoxin disulfide + H2O
Not balanced or not checked.
Compounds:
- GTP (MNXM1103553; chebi:37565), C10H12N5O14P3, charge -4, SMILES NC1=NC2=C(N=CN2[C@@H]2O[C@H](COP(=O)([O-])OP(=O)([O-])OP(=O)([O-])[O-])[C@@H](O)[C@H]2O)C(=O)N1
- Thioredoxin (MNXM741334; keggC:C00342), C10H14N4O4S2*4, charge 0, SMILES [*]N[C@@H](CS)C(=O)N[C@@H]([*])C(=O)N[C@@H]([*])C(=O)N[C@@H](CS)C([*])=O
- dGTP (MNXM344; chebi:61429), C10H12N5O13P3, charge -4, SMILES NC1=NC2=C(N=CN2[C@H]2C[C@H](O)[C@@H](COP(=O)([O-])OP(=O)([O-])OP(=O)([O-])[O-])O2)C(=O)N1
- thioredoxin disulfide (MNXM729076; chebi:18191), C6H8N2O2S2*4, charge 0, SMILES [*]N[C@@H](CSSC[C@H](N[*])C([*])=O)C([*])=O
- H2O (WATER; mnx:WATER), H2O, charge 0, SMILES [H]O[H]
EC numbers: 1.17.4.2 (ribonucleoside-triphosphate reductase (thioredoxin))

The same reaction in each source database:
- BiGG RNTR2 (Ribonucleoside triphosphate reductase GTP): DGTP C10H12N5O13P3 + H2O H2O + Oxidized thioredoxin = GTP C10H12N5O14P3 + Reduced thioredoxin
